Class: enzyme

Members:
- galactosamine (N-acetyl)-6-sulfatase: GALNS (galactosamine (N-acetyl)-6-sulfatase)
- palmitoyl-protein thioesterase 1: PPT1 (palmitoyl-protein thioesterase 1)

Target family: Ester bond enzymes